# 4-aminobutyrate aminotransferase (gabT, b2662, UniProt P22256); also called (S)-3-amino-2-methylpropionate transaminase, GABA aminotransferase, GABA-AT, Gamma-amino-N-butyrate transaminase, GABA transaminase, Glutamate:succinic semialdehyde transaminase, L-AIBAT

Organism: Escherichia coli K-12 MG1655
EC: 2.6.1.19, 2.6.1.48
General function: Involved in 4-aminobutyrate transaminase activity
Specific function: 4-aminobutanoate + 2-oxoglutarate = succinate semialdehyde + L-glutamate

## Metabolites
(S)-b-aminoisobutyric acid; (S)-Methylmalonic acid semialdehyde; 2-Methyl-3-oxopropanoate; alpha-Ketoglutarate; beta-Alanine; gamma-Aminobutyric acid; L-Glutamate; Malonic semialdehyde; Oxoglutaric acid; Succinic acid semialdehyde

## Gene Ontology
Function: 4-aminobutyrate transaminase activity; binding; catalytic activity; cofactor binding; pyridoxal phosphate binding; transaminase activity; transferase activity; transferase activity, transferring nitrogenous groups
Process: cellular amino acid and derivative metabolic process; cellular amino acid derivative metabolic process; cellular metabolic process; gamma-aminobutyric acid metabolic process; metabolic process

## References
PMID 2254272, PMID 9278503, PMID 16738553, PMID 2178550, PMID 9205837